Type: synthetic organic, approved drug

Targets:
- inosine monophosphate dehydrogenase 1 [IMPDH1] (inhibitor, inhibition; human)
- inosine monophosphate dehydrogenase 2 [IMPDH2] (inhibitor, inhibition; human; See Inhibitor Comment below)

Ligand: mycophenolate mofetil